Organism: Homo sapiens

Regulation collected from pathway and interaction resources:
- TP53 (Cellular tumor antigen p53) activates [this gene product] [SPIKE; PMID 18431400]
- GATA2 (Endothelial transcription factor GATA-2) induces transcription of [this gene product] [ENCODE-proximal, ORegAnno, DoRothEA confidence D; PMID 22951020]
- TP53 (Cellular tumor antigen p53) induces transcription of [this gene product] [DoRothEA-reviews, GEREDB, RegNetwork, TRED, DoRothEA confidence A; PMID 10376970]

Intercellular roles and location: cell surface, intracellular, ion channel, plasma membrane, receptor, transmembrane, transporter

Target: P2RX6
Identifier: O15547
Protein name: P2X purinoceptor 6